Regulon: HrcA regulon
Organism: Parachlamydia sp. UWE25
Source: RegPrecise 3
Regulator type: Transcription factor
Regulation mode: repressor
Size: 5 genes in 2 operons
Method: comparative genomics reconstruction; positions are relative to the first gene's start codon
Biological process: Heat shock response
Effector: Heat shock
Regulator family: HrcA
Regulator locus tag: pc1497
Regulog: HrcA - Chlamydiales

Regulated operons:
Operon hcrA-grpE-dnaK
  Site: ATAGCACTCGATATAATCGAGTGCTAA at -90 (score 7.2)
  hcrA (pc1497): Heat shock response transcriptional regulator HrcA, HrcA family
  grpE (pc1498): Heat shock protein GrpE
  dnaK (pc1499): Chaperone protein DnaK
Operon groS-groL
  Site: TTAGCAATTAAGTTGATTCACTGCTAA at -138 (score 6)
  groS (pc1179): Heat shock protein 60 family co-chaperone GroES
  groL (pc1180): Heat shock protein 60 family chaperone GroEL
